# xenobiotic reductase (xenB, PA4356)

Organism: Pseudomonas aeruginosa PAO1
Location: Cytoplasmic
General function: response to antibiotic, response to stimulus, oxidation-reduction process
Specific function: FMN binding, catalytic activity, oxidoreductase activity